Pathway: alpha-ribazole biosynthesis
Organism: Azotobacter vinelandii (strain DJ / ATCC BAA-1303)

Class: Nucleoside biosynthesis

Sub-pathway: alpha-ribazole from 5,6-dimethylbenzimidazole
Step 1 of 2: Nicotinate-nucleotide--dimethylbenzimidazole phosphoribosyltransferase, gene cobT (Avin_33050), UniProt C1DPN9, EC 2.4.2.21
  5,6-dimethylbenzimidazole + nicotinate beta-D-ribonucleotide = alpha-ribazole 5'-phosphate + nicotinate + H(+) [RHEA:11196]
  Evidence for the pathway: by sequence model
